RHEA:74835: UDP-N-acetyl-alpha-D-galactosamine(in) + UDP-alpha-D-glucuronate(out) = UDP-N-acetyl-alpha-D-galactosamine(out) + UDP-alpha-D-glucuronate(in)

Left side:
- UDP-N-acetyl-alpha-D-galactosamine [UDP-N-acetyl-α-D-galactosamine(2−)] (inside): CHEBI:67138; formula C17H25N3O17P2, charge -2; SMILES CC(=O)N[C@H]1[C@@H](OP(=O)([O-])OP(=O)([O-])OC[C@H]2O[C@@H](n3ccc(=O)[nH]c3=O)[C@H](O)[C@@H]2O)O[C@H](CO)[C@H](O)[C@@H]1O
- UDP-alpha-D-glucuronate [UDP-α-D-glucuronate(3−)] (outside): CHEBI:58052; formula C15H19N2O18P2, charge -3; SMILES O=C([O-])[C@H]1O[C@H](OP(=O)([O-])OP(=O)([O-])OC[C@H]2O[C@@H](n3ccc(=O)[nH]c3=O)[C@H](O)[C@@H]2O)[C@H](O)[C@@H](O)[C@@H]1O
Right side:
- UDP-N-acetyl-alpha-D-galactosamine [UDP-N-acetyl-α-D-galactosamine(2−)] (outside): CHEBI:67138; formula C17H25N3O17P2, charge -2; SMILES CC(=O)N[C@H]1[C@@H](OP(=O)([O-])OP(=O)([O-])OC[C@H]2O[C@@H](n3ccc(=O)[nH]c3=O)[C@H](O)[C@@H]2O)O[C@H](CO)[C@H](O)[C@@H]1O
- UDP-alpha-D-glucuronate [UDP-α-D-glucuronate(3−)] (inside): CHEBI:58052; formula C15H19N2O18P2, charge -3; SMILES O=C([O-])[C@H]1O[C@H](OP(=O)([O-])OP(=O)([O-])OC[C@H]2O[C@@H](n3ccc(=O)[nH]c3=O)[C@H](O)[C@@H]2O)[C@H](O)[C@@H](O)[C@@H]1O
Reaction SMILES (left to right): CC(=O)N[C@H]1[C@@H](OP(=O)([O-])OP(=O)([O-])OC[C@H]2O[C@@H](N3C=CC(=O)NC3=O)[C@H](O)[C@@H]2O)O[C@H](CO)[C@H](O)[C@@H]1O.O=C1C=CN([C@@H]2O[C@H](COP(=O)([O-])OP(=O)([O-])O[C@H]3O[C@H](C(=O)[O-])[C@@H](O)[C@H](O)[C@H]3O)[C@@H](O)[C@H]2O)C(=O)N1>>CC(=O)N[C@H]1[C@@H](OP(=O)([O-])OP(=O)([O-])OC[C@H]2O[C@@H](N3C=CC(=O)NC3=O)[C@H](O)[C@@H]2O)O[C@H](CO)[C@H](O)[C@@H]1O.O=C1C=CN([C@@H]2O[C@H](COP(=O)([O-])OP(=O)([O-])O[C@H]3O[C@H](C(=O)[O-])[C@@H](O)[C@H](O)[C@H]3O)[C@@H](O)[C@H]2O)C(=O)N1
Status: approved, transport across a membrane, chemically balanced.

Enzymes curated in Swiss-Prot (2 proteins, 2 organisms):
- Homo sapiens (Human): SLC35D1, Nucleotide sugar transporter SLC35D1 (Q9NTN3; physiological direction left-to-right; experimental; PMID:17599910, PMID:17952091)
- Mus musculus (Mouse): Slc35d1, Nucleotide sugar transporter SLC35D1 (A2AKQ0; physiological direction left-to-right; by similarity)

Literature: PMID:17599910
